Organism: Dictyostelium discoideum
Source: Gene Ontology annotations (dictyBase)

Targets (2):
- erkB (Q54QB1), ERK subfamily protein kinase: target of protein kinase regulator activity, genetic interaction, PMID 22114350
- pkgB (P28178), SGK family protein kinase: target of protein kinase regulator activity, genetic interaction, PMID 22114350

Protein: ctxA
Regulator gene: DDB_G0289483, actin binding protein
